MNXR162754: Endocytosis of Sphingomyelin

Reaction: H(+) (MNXM1) [side 1] + ADP (MNXM40333) [side 1] + Sphingomyelin (homo sapiens) (MNXM5930) [side 1] + phosphate (MNXM9) [side 1] = ATP (MNXM3) [side 1] + Sphingomyelin (homo sapiens) (MNXM5930) [side 2] + H2O (WATER) [side 1]
Mass and charge balanced. Transport between compartments.
Compounds:
- H(+) (MNXM1; mnx:PROTON), H, charge 1, SMILES [H+]
- ADP (MNXM40333; chebi:456216), C10H12N5O10P2, charge -3, SMILES NC1=NC=NC2=C1N=CN2[C@@H]1O[C@H](COP(=O)([O-])OP(=O)([O-])[O-])[C@@H](O)[C@H]1O
- Sphingomyelin (homo sapiens) (MNXM5930; biggM:sphmyln_hs), C28H60N3O6P, charge 2, SMILES CCCCCCCCCCCCC/C=C/[C@@H](O)[C@H](COP(=O)(O)OCC[N+](C)(C)C)NC(=O)C[N+](C)(C)C
- phosphate (MNXM9; chebi:43474), HO4P, charge -2, SMILES [H]OP(=O)([O-])[O-]
- ATP (MNXM3; chebi:30616), C10H12N5O13P3, charge -4, SMILES NC1=NC=NC2=C1N=CN2[C@@H]1O[C@H](COP(=O)([O-])OP(=O)([O-])OP(=O)([O-])[O-])[C@@H](O)[C@H]1O
- H2O (WATER; mnx:WATER), H2O, charge 0, SMILES [H]O[H]

The same reaction in each source database:
- BiGG SPHMYLNtl2 (Endocytosis of Sphingomyelin): H+ [lysosome] + Phosphate [lysosome] + Sphingomyelin (homo sapiens) [lysosome] + ADP C10H12N5O10P2 [lysosome] = H2O H2O [lysosome] + ATP C10H12N5O13P3 [lysosome] + Sphingomyelin (homo sapiens) [extracellular]
- VMH SPHMYLNtl2: Water [lysosome] + ATP [lysosome] + sphingomyelin betaine [extracellular] => hydrogenphosphate [lysosome] + h [lysosome] + sphingomyelin betaine [lysosome] + ADP [lysosome]
